LPS lipid A biosynthesis in Pseudomonas syringae pv. syringae (strain B728a)

Class: Bacterial outer membrane biogenesis

Member: Bifunctional protein GlmU, gene glmU (Psyr_5119), UniProt Q4ZL26, EC 2.7.7.23, 2.3.1.157
  alpha-D-glucosamine 1-phosphate + acetyl-CoA = N-acetyl-alpha-D-glucosamine 1-phosphate + CoA + H(+) [RHEA:13725]
  N-acetyl-alpha-D-glucosamine 1-phosphate + UTP + H(+) = UDP-N-acetyl-alpha-D-glucosamine + diphosphate [RHEA:13509]
  Cofactors: Mg(2+)
  Location: Cytoplasm
  Function: Catalyzes the last two sequential reactions in the de novo biosynthetic pathway for UDP-N-acetylglucosamine (UDP-GlcNAc). The C-terminal domain catalyzes the transfer of acetyl group from acetyl coenzyme A to glucosamine-1-phosphate (GlcN-1-P) to produce N-acetylglucosamine-1-phosphate (GlcNAc-1-P), which is converted into UDP-GlcNAc by the transfer of uridine 5-monophosphate (from uridine 5-triphosphate), a reaction catalyzed by the N-terminal domain.
  Evidence for the pathway: by sequence model
Member: Lipid-A-disaccharide synthase, gene lpxB (Psyr_1356), UniProt Q4ZWR5, EC 2.4.1.182
  a lipid X + a UDP-2-N,3-O-bis[(3R)-3-hydroxyacyl]-alpha-D-glucosamine = a lipid A disaccharide + UDP + H(+) [RHEA:67828]
  Function: Condensation of UDP-2,3-diacylglucosamine and 2,3-diacylglucosamine-1-phosphate to form lipid A disaccharide, a precursor of lipid A, a phosphorylated glycolipid that anchors the lipopolysaccharide to the outer membrane of the cell.
  Evidence for the pathway: by sequence model
Member: UDP-3-O-acylglucosamine N-acyltransferase, gene lpxD (Psyr_1353), UniProt Q4ZWR8, EC 2.3.1.191
  a UDP-3-O-[(3R)-3-hydroxyacyl]-alpha-D-glucosamine + a (3R)-hydroxyacyl-[ACP] = a UDP-2-N,3-O-bis[(3R)-3-hydroxyacyl]-alpha-D-glucosamine + holo-[ACP] + H(+) [RHEA:53836]
  Function: Catalyzes the N-acylation of UDP-3-O-acylglucosamine using 3-hydroxyacyl-ACP as the acyl donor. Is involved in the biosynthesis of lipid A, a phosphorylated glycolipid that anchors the lipopolysaccharide to the outer membrane of the cell.
  Evidence for the pathway: by sequence model
